MNXR132359: reaction in the MetaNetX namespace

Reaction: N-[(R)-3-Hydroxybutyryl]-L-glutamyl-L-leucyl-D-leucyl-L-valyl-2,3-diaminopropionyl-D-leucyl-L-leucyl-N-acetylcysteamine thioester (MNXM164931) = Surfactin containing Dap(5) (MNXM169184) + N-acetylcysteamine (MNXM63546) + H2O (WATER)
Not balanced or not checked.
Compounds:
- N-[(R)-3-Hydroxybutyryl]-L-glutamyl-L-leucyl-D-leucyl-L-valyl-2,3-diaminopropionyl-D-leucyl-L-leucyl-N-acetylcysteamine thioester (MNXM164931; sabiorkM:29461)
- Surfactin containing Dap(5) (MNXM169184; sabiorkM:29460)
- N-acetylcysteamine (MNXM63546; chebi:74410), C4H9NOS, charge 0, SMILES CC(=O)NCCS
- H2O (WATER; mnx:WATER), H2O, charge 0, SMILES [H]O[H]
EC numbers: 3.1.2

The same reaction in each source database:
- SABIO-RK 13815: N-[(R)-3-Hydroxybutyryl]-L-glutamyl-L-leucyl-D-leucyl-L-valyl-2,3-diaminopropionyl-D-leucyl-L-leucyl-N-acetylcysteamine thioester = H2O + N-Acetylcysteamine + Surfactin containing Dap(5)
